Pathway figure: Bone Morphogenetic Protein Receptor Type II C-Terminus Interacts with c-Src
Paper: Bone Morphogenetic Protein Receptor Type II C-Terminus Interacts with c-Src. Wai K. P. Wong, et al. Am J Respir Cell Mol Biol. 2005 Nov;33(5):438-446. PMC2715351, Figure 8.
Candidate Homo sapiens genes, from OCR of the figure and alias matching: SMAD3, SMAD5, MAPK10, SMAD4, PDGFRB, BMP5, SMAD2, MAPK1, MAPK3, KCNA5, MAPK9, SMAD9, BMP8A, BMP6, SMAD1, PDGFRA, BMP10, GDF7, BMP1, BMP7, NOS3, SMAD6, SMAD7, MAPK11, MAPK13, MAPK12, BMP4, GDF6, MAPK14, GDF1, CCND3, CCND1, SRC, GDF5, MAPK8, GDF2, GDF3, BMP2, BMP3, BMP8B, CCND2, HTR2B, BMP15

Caption: Schematic representation of c-Src tyrosine kinase as a potential hub for signaling pathways involved in PAH. The interaction between BMPR-II and c-Src tyrosine kinase may inhibit c-Src tyrosine kinase activity in the presence of BMP ligand by reducing its phosphorylation at tyrosine-418 residue. The inhibition of c-Src activity by BMP signaling may inhibit downstream cell cycle regulators such as cyclins D and E and subsequently prevent smooth muscle cell proliferation. Moreover, BMP ligand stimulation may also inhibit cell proliferation through the Smad pathway. In contrast, activation of c-Src tyrosine kinase by 5-HT2B receptor causes the induction of cell cycle regulators (cyclins D and E) via ERK/MAPK pathway and subsequently triggers cell proliferation. In addition, activation of c-Src tyrosine kinase by serotonin inhibits voltage-dependent and Ca2+-activated K+ channel (MaxiK, BK), leading to vasoconstriction. Protein–protein interaction between c-Src tyrosine kinase and voltage-gated K+ channel (Kv1.5) suppresses outward potassium current and ultimately causes vasoconstriction. In contrast, activation of c-Src tyrosine kinase by angiotensin-II (Ang-II) receptor leads to increased eNOS gene expression and activities via MAPK pathway and subsequently causes vasorelaxation. The “+” and “−” signs indicated possible activation and inhibition, respectively, while “?” indicated potential cross-talk of the smad and c-Src signaling pathway.
